The IFN-λ receptor signaling pathway
Interferon-Lambda: A New Addition to an Old Family. Raymond P. Donnelly, et al. J Interferon Cytokine Res. 2010 Aug;30(8):555-564. PMC2925029, FIG. 3

A model of the IFN-λ receptor signaling pathway. The type I, type II, and type III IFNs bind to distinct receptor complexes on the cell membrane. Signal transduction activated by the binding of IFNs to their cognate receptors induces expression of many IFN-stimulated genes (ISGs). The proteins encoded by these genes in turn mediate the antiviral activity of the IFNs, particularly the type I and III IFNs. The functional IFN-λ receptor complex consists of 2 distinct receptor chains: the ligand-specific IFN-λR1 chain (also known as IL-28RA) and the IL-10R2 chain. The binding of IFN-λ to its receptor induces a signaling cascade that results in the activation of STAT1 and STAT2 which together with IRF-9 (p48) form ISGF3 transcription factor complexes. The newly formed ISGF3 complexes then translocate from the cytosol to the nucleus where they bind to IFN-stimulated response elements (ISRE) in the promoters of ISGs such as IRF7, MX1, and OAS1.

Possible Homo sapiens genes, matched automatically to the figure's text: IFNK, TYK2, JAK1, JAK2, STAT1, STAT2, MX1, IFNAR1, IFNAR2
